Relations of Homo sapiens SNORA14A in Comparative Toxicogenomics Database, through Pathway Commons

SNORA14A is affected by methylisothiazolinone [PMID 31629900]; versicolorin A [PMID 32106047].